Reaction: phosphatidylinositol 4-phosphate (MNXM95573) [side 1] = phosphatidylinositol 4-phosphate (MNXM95573) [side 2]
Mass and charge balanced. Transport between compartments.

The same reaction in each source database:
- ModelSEED: Phosphatidylinositol 4-phosphate [inside] = Phosphatidylinositol 4-phosphate [outside]

Names: TR_met457_c_p; TR_met457_c_g; TR_met457_c_m

Source identifiers: ModelSEED rxn33579, ModelSEED rxn33585, ModelSEED rxn33588
MetaNetX MNXR180342
